MNXR123629: cis,cis-delta17,35-3-oxo-C54:2-[acyl-carrier protein] synthase

Reaction: a cis,cis-delta15,33-C52:2-[acp] (MNXM11029) + H(+) (MNXM1) + a malonyl-[acp] (MNXM731939) = a cis,cis-delta17,35-3-oxo-C54:2-[acp] (MNXM11034) + CO2 (MNXM13) + a soluble [acyl-carrier protein] (MNXM740695)
Mass and charge balanced.
Compounds:
- a cis,cis-delta15,33-C52:2-[acp] (MNXM11029; metacycM:cis-cis-D15-33-C52-2-ACPs), C66H123N3O9PS*2, charge -1, SMILES [*]N[C@@H](COP(=O)([O-])OCC(C)(C)[C@@H](O)C(=O)NCCC(=O)NCCSC(=O)CCCCCCCCCCCCC/C=C\CCCCCCCCCCCCCCCC/C=C\CCCCCCCCCCCCCCCCCC)C([*])=O
- H(+) (MNXM1; mnx:PROTON), H, charge 1, SMILES [H+]
- a malonyl-[acp] (MNXM731939; metacycM:MALONYL-ACP), C17H26N3O11PS*2, charge -2, SMILES [*]N[C@@H](COP(=O)([O-])OCC(C)(C)[C@@H](O)C(=O)NCCC(=O)NCCSC(=O)CC(=O)[O-])C([*])=O
- a cis,cis-delta17,35-3-oxo-C54:2-[acp] (MNXM11034; metacycM:cis-cis-D17-35-3-oxo-C54-2-ACPs), C68H125N3O10PS*2, charge -1, SMILES [*]N[C@@H](COP(=O)([O-])OCC(C)(C)[C@@H](O)C(=O)NCCC(=O)NCCSC(=O)CC(=O)CCCCCCCCCCCCC/C=C\CCCCCCCCCCCCCCCC/C=C\CCCCCCCCCCCCCCCCCC)C([*])=O
- CO2 (MNXM13; chebi:16526), CO2, charge 0, SMILES O=C=O
- a soluble [acyl-carrier protein] (MNXM740695; metacycM:ACP), C14H25N3O8PS*2, charge -1, SMILES [*]N[C@@H](COP(=O)([O-])OCC(C)(C)[C@@H](O)C(=O)NCCC(=O)NCCS)C([*])=O
EC numbers: 2.3.1.294 (meromycolic acid 3-oxoacyl-(acyl carrier protein) synthase II)

The same reaction in each source database:
- MetaCyc RXN1G-94 (cis,cis-delta17,35-3-oxo-C54:2-[acyl-carrier protein] synthase): a cis,cis-delta15,33-C52:2-[acp] + a malonyl-[acp] + H+ => a cis,cis-delta17,35-3-oxo-C54:2-[acp] + a soluble [acyl-carrier protein] + CO2
